Rosiglitazone
Ursus maritimus, Comparative Toxicogenomics Database, MeSH D000077154

Rosiglitazone results in increased activity of protein:
- PPARG (PMID 27602593)

Interactions in context:
- 2,4,5,2',4',5'-hexachlorobiphenyl inhibits the reaction [Rosiglitazone results in increased activity of PPARG protein] (PMID 27602593)
- 2-chloro-5-nitrobenzanilide inhibits the reaction [Rosiglitazone results in increased activity of PPARG protein] (PMID 27602593)
- bisphenol A diglycidyl ether inhibits the reaction [Rosiglitazone results in increased activity of PPARG protein] (PMID 27602593)
- bisphenol A inhibits the reaction [Rosiglitazone results in increased activity of PPARG protein] (PMID 27602593)
- Dichlorodiphenyl Dichloroethylene inhibits the reaction [Rosiglitazone results in increased activity of PPARG protein] (PMID 27602593)
- Endosulfan inhibits the reaction [Rosiglitazone results in increased activity of PPARG protein] (PMID 27602593)
- hexabromocyclododecane inhibits the reaction [Rosiglitazone results in increased activity of PPARG protein] (PMID 27602593)
- oxychlordane inhibits the reaction [Rosiglitazone results in increased activity of PPARG protein] (PMID 27602593)
- [Polychlorinated Biphenyls analog co-treated with Dichlorodiphenyl Dichloroethylene analog] inhibits the reaction [Rosiglitazone results in increased activity of PPARG protein] (PMID 27602593)
- [Polychlorinated Biphenyls co-treated with Halogenated Diphenyl Ethers co-treated with Hydrocarbons, Chlorinated] inhibits the reaction [Rosiglitazone results in increased activity of PPARG protein] (PMID 27602593)

Effects on cell and tissue processes:
- Rosiglitazone results in increased positive regulation of sequestering of triglyceride, in Adipocytes, Cells, Cultured (PMID 27602593)
